Reaction: K+ + H2O + ATP + Na+ <-> K+ + Phosphate + ADP + Na+ (SABIO-RK)

Rattus norvegicus: Na+/K+-exchanging ATPase (EC 7.2.2.13), Atp1a1 (P06685), Atp1a2 (P06686), Atp1a3 (P06687), Atp1a4 (Q64541), Atp1b1 (P07340), Atp1b2 (P13638), Atp1b3 (Q63377), Fxyd2 (Q04679), Atp1a1 (P06685). Source: Gender difference in functional properties of Na,K-ATPase in the heart of spontaneously hypertensive rats (PMID 15607327).
  - K+ + H2O + ATP + Na+ => ADP + Phosphate + K+ + Na+; tissue heart; rate law Michaelis-Menten; pH 7.4, 37 °C; Vmax 1.889e-06 mol s^-1 g^-1, Km(ATP) 0.00043 M, concentration(ATP) 8e-05 to 0.004 M
Rattus norvegicus: Na+/K+-exchanging ATPase (EC 7.2.2.13), Atp1a1 (P06685), Atp1a2 (P06686), Atp1a3 (P06687), Atp1a4 (Q64541), Atp1b1 (P07340), Atp1b2 (P13638), Atp1b3 (Q63377), Fxyd2 (Q04679), Atp1a3 (P06687). Source: Gender difference in functional properties of Na,K-ATPase in the heart of spontaneously hypertensive rats (PMID 15607327).
  - ATP + H2O + K+ + Na+ => K+ + Phosphate + ADP + Na+; tissue heart; rate law Michaelis-Menten; pH 7.4, 37 °C; Km(ATP) 0.00036 M, concentration(ATP) 8e-05 to 0.004 M, Vmax 1.111e-06 mol s^-1 g^-1
  - H2O + Na+ + K+ + ATP => Phosphate + Na+ + ADP + K+; tissue heart; rate law Michaelis-Menten; pH 7.4, 37 °C; Km(Na+) 0.0067 M, concentration(Na+) 0.002 to 0.1 M, Vmax 1.139e-06 mol s^-1 g^-1, concentration(ATP) 0.004 M
Rattus norvegicus: Na+/K+-exchanging ATPase (EC 7.2.2.13), Atp1a1 (P06685), Atp1a2 (P06686), Atp1a3 (P06687), Atp1a4 (Q64541), Atp1b1 (P07340), Atp1b2 (P13638), Atp1b3 (Q63377), Fxyd2 (Q04679), Atp1b1 (P07340). Source: Gender difference in functional properties of Na,K-ATPase in the heart of spontaneously hypertensive rats (PMID 15607327).
  - ATP + K+ + Na+ + H2O => Na+ + ADP + K+ + Phosphate; tissue heart; rate law Michaelis-Menten; pH 7.4, 37 °C; Km(Na+) 0.0049 M, Vmax 1.639e-06 mol s^-1 g^-1, concentration(Na+) 0.002 to 0.1 M, concentration(ATP) 0.004 M
Rattus norvegicus: Na+/K+-exchanging ATPase (EC 7.2.2.13), Atp1a1 (P06685), Atp1a2 (P06686), Atp1a3 (P06687), Atp1a4 (Q64541), Atp1b1 (P07340), Atp1b2 (P13638), Atp1b3 (Q63377), Fxyd2 (Q04679), Atp1b2 (P13638). Source: Gender difference in functional properties of Na,K-ATPase in the heart of spontaneously hypertensive rats (PMID 15607327).
  - ATP + H2O + K+ + Na+ => ADP + Na+ + K+ + Phosphate; tissue heart; rate law Michaelis-Menten; pH 7.4, 37 °C; Km(ATP) 0.00053 M, concentration(ATP) 8e-05 to 0.004 M, Vmax 1.444e-06 mol s^-1 g^-1
  - Na+ + H2O + ATP + K+ => ADP + Phosphate + K+ + Na+; tissue heart; rate law Michaelis-Menten; pH 7.4, 37 °C; Vmax 2.25e-06 mol s^-1 g^-1, Km(Na+) 0.0065 M, concentration(ATP) 0.004 M, concentration(Na+) 0.002 to 0.1 M
  - ATP + H2O + Na+ + K+ => ADP + K+ + Na+ + Phosphate; tissue heart; rate law Michaelis-Menten; pH 7.4, 37 °C; concentration(ATP) 0.004 M, Vmax 1.694e-06 mol s^-1 g^-1, concentration(Na+) 0.002 to 0.1 M, Km(Na+) 0.0111 M
Rattus norvegicus: Na+/K+-exchanging ATPase (EC 7.2.2.13), Atp1a1 (P06685), Atp1a2 (P06686), Atp1a3 (P06687), Atp1a4 (Q64541), Atp1b1 (P07340), Atp1b2 (P13638), Atp1b3 (Q63377), Fxyd2 (Q04679), Fxyd2 (Q04679). Source: Gender difference in functional properties of Na,K-ATPase in the heart of spontaneously hypertensive rats (PMID 15607327).
  - H2O + ATP + Na+ + K+ => K+ + Na+ + ADP + Phosphate; tissue heart; rate law Michaelis-Menten; pH 7.4, 37 °C; Km(ATP) 0.00054 M, concentration(ATP) 8e-05 to 0.004 M, Vmax 1e-06 mol s^-1 g^-1